Organism: Homo sapiens

Complexes listed under this subunit:
- [this subunit] x4 [PDB; PDB:2ch6, PDB:2ch5]

Subunit: NAGK